MNXR198299: 5,6,7,8-tetrahydropteridine:NADP+ oxidoreductase

Reaction: Dihydropteridine + NADPH = Tetrahydropteridine + NADP(+)
Not balanced or not checked.
EC numbers: 1.5.1.34 (6,7-dihydropteridine reductase)

The same reaction in each source database:
- ModelSEED rxn05088 (5,6,7,8-tetrahydropteridine:NADP+ oxidoreductase; 5,6,7,8-tetrahydropteridine:NAD(P)+ oxidoreductase; 5,6,7,8-tetrahydropteridine:NAD(P)H+ oxidoreductase; 5,6,7,8-tetrahydropteridine:NADPH+ oxidoreductase; 6,7-dihydropteridine reductase; 6,7-dihydropteridine:NAD(P)H oxidoreductase; DHPR; NAD(P)H:6,7-dihydropteridine oxidoreductase; NADH-dihydropteridine reductase; NADPH-dihydropteridine reductase; NADPH-specific dihydropteridine reductase; R07355; dihydropteridine (reduced nicotinamide adenine dinucleotide) reductase; dihydropteridine reductase; dihydropteridine reductase (NADH)): NADP + Tetrahydropteridine = NADPH + H+ + Dihydropteridine
